Particulate Matter (part 3 of 42)
Mus musculus, Comparative Toxicogenomics Database, MeSH D052638

- [Air Pollutants results in increased abundance of Particulate Matter] which results in decreased expression of AKIRIN1 mRNA (PMID 29883952)
- [Particulate Matter results in increased abundance of Nitrates] which results in increased expression of AKIRIN1 mRNA (PMID 35964746)
- [Particulate Matter results in increased abundance of Nitrates] which results in increased expression of AKIRIN2 mRNA (PMID 35964746)
- [Particulate Matter results in increased abundance of Nitrates] which results in increased expression of AKR1A1 mRNA (PMID 35964746)
- [Particulate Matter results in increased abundance of Nitrates] which results in increased expression of AKR1B1 mRNA (PMID 35964746)
- [Particulate Matter co-treated with Vitamin D] results in increased expression of AKR1C1 mRNA (PMID 30698894)
- [Particulate Matter co-treated with Vitamin D] results in increased expression of AKR1C1 protein (PMID 30698894)
- [Air Pollutants results in increased abundance of Particulate Matter] which results in increased expression of AKR1C18 mRNA (PMID 34356074)
- [Tetradecanoylphorbol Acetate co-treated with Benzo(a)pyrene co-treated with Particulate Matter] results in increased expression of AKR1C21 mRNA (PMID 18353537)
- [Air Pollutants results in increased abundance of Particulate Matter] which results in decreased expression of AKR1D1 mRNA (PMID 36858098)
- [Particulate Matter results in increased abundance of Nitrates] which results in increased expression of AKR7A5 mRNA (PMID 35964746)
- 2-(4-morpholinyl)-8-phenyl-4H-1-benzopyran-4-one inhibits the reaction [lupeol inhibits the reaction [[Vehicle Emissions results in increased abundance of Particulate Matter] which results in decreased phosphorylation of AKT1 protein]] (PMID 39067743)
- [Air Pollutants results in increased abundance of Particulate Matter] inhibits the reaction [INS1 protein results in increased phosphorylation of AKT1 protein] (PMID 34327871)
- [Air Pollutants results in increased abundance of Particulate Matter] which results in decreased phosphorylation of AKT1 protein (PMID 24886175, 37858773, 38705039)
- [Air Pollutants results in increased abundance of Particulate Matter] which results in increased phosphorylation of AKT1 protein (PMID 33780121)
- astaxanthine inhibits the reaction [[Vehicle Emissions results in increased abundance of Particulate Matter] which results in decreased phosphorylation of AKT1 protein] (PMID 33008094)
- IKBKB protein affects the reaction [Particulate Matter inhibits the reaction [INS1 protein results in increased phosphorylation of AKT1 protein]] (PMID 31095431)
- lupeol inhibits the reaction [[Vehicle Emissions results in increased abundance of Particulate Matter] which results in decreased phosphorylation of AKT1 protein] (PMID 39067743)
- N-(3,5-bis(trifluoromethyl)phenyl)-5-chloro-2-hydroxybenzamide inhibits the reaction [Particulate Matter results in decreased phosphorylation of and results in decreased expression of AKT1 protein] (PMID 29635361)
- Nickel promotes the reaction [Particulate Matter results in decreased phosphorylation of AKT1 protein] (PMID 23788629)
- [[Particulate Matter co-treated with Methylene Chloride] results in increased abundance of Polycyclic Aromatic Hydrocarbons] which affects the expression of AKT1 mRNA (PMID 29335169)
- [[Particulate Matter co-treated with Water] results in increased abundance of Metals] which results in increased expression of AKT1 mRNA (PMID 29335169)
- Particulate Matter inhibits the reaction [INS1 protein results in increased phosphorylation of AKT1 protein] (PMID 31095431)
- Particulate Matter results in decreased phosphorylation of and results in decreased expression of AKT1 protein (PMID 29635361)
- TXN protein promotes the reaction [Particulate Matter results in increased phosphorylation of AKT1 protein] (PMID 16298680)
- [Vehicle Emissions results in increased abundance of Particulate Matter] which results in decreased phosphorylation of AKT1 protein (PMID 33008094, 39067743)
- [Particulate Matter results in increased abundance of Nitrates] which results in increased expression of AKT1S1 mRNA (PMID 35964746)
- [Air Pollutants results in increased abundance of Particulate Matter] which results in decreased phosphorylation of AKT2 protein (PMID 37858773)
- [Air Pollutants results in increased abundance of Particulate Matter] which results in decreased phosphorylation of AKT3 protein (PMID 37858773)
- [Particulate Matter results in increased abundance of Nitrates] which results in increased expression of AKT3 mRNA (PMID 35964746)
- [Air Pollutants results in increased abundance of Particulate Matter] which results in increased expression of ALAS1 mRNA (PMID 33241196)
- [Air Pollutants results in increased abundance of Particulate Matter] which results in decreased expression of ALB protein (PMID 39979029)
- [Air Pollutants results in increased abundance of Particulate Matter] which results in increased expression of ALB mRNA (PMID 29883952)
- SIRT1 protein affects the reaction [Particulate Matter results in increased expression of ALB protein] (PMID 22262770)
- [Air Pollutants results in increased abundance of Particulate Matter] which results in increased expression of ALDH1A1 mRNA (PMID 32579111)
- [Air Pollutants results in increased abundance of Particulate Matter] which results in increased expression of ALDH1B1 mRNA (PMID 39002939)
- [Air Pollutants results in increased abundance of Particulate Matter] which results in increased expression of ALDH1L1 mRNA (PMID 39002939)
- [Air Pollutants results in increased abundance of Particulate Matter] which results in increased expression of ALDH1L2 mRNA (PMID 34356074, 36008994)
- [Particulate Matter results in increased abundance of Nitrates] which results in increased expression of ALDH2 mRNA (PMID 35964746)
- [Air Pollutants results in increased abundance of Particulate Matter] which results in decreased expression of ALDH3A2 mRNA (PMID 36858098)
- [Air Pollutants results in increased abundance of Particulate Matter] which affects the expression of ALDH3B2 mRNA (PMID 32636363)
- [Air Pollutants results in increased abundance of Particulate Matter] which results in increased expression of ALDH9A1 mRNA (PMID 32579111)
- [Particulate Matter results in increased abundance of Nitrates] which results in increased expression of ALDH9A1 mRNA (PMID 35964746)
- [Particulate Matter results in increased abundance of Nitrates] which results in increased expression of ALDOA mRNA (PMID 35964746)
- [Air Pollutants results in increased abundance of Particulate Matter] which results in decreased expression of ALG13 mRNA (PMID 29883952)
- [Particulate Matter results in increased abundance of Nitrates] which results in increased expression of ALKBH7 mRNA (PMID 35964746)
- [Particulate Matter results in increased abundance of Nitrates] which results in increased expression of ALOX12 mRNA (PMID 35964746)
- [Particulate Matter co-treated with Antigens, Dermatophagoides] results in increased expression of ALOX15 mRNA (PMID 34051097)
- [Particulate Matter co-treated with Antigens, Dermatophagoides] results in increased expression of ALOX15 protein (PMID 34051097)
- [Air Pollutants results in increased abundance of Particulate Matter] which results in increased expression of ALOX5AP mRNA (PMID 29883952)
- Particulate Matter inhibits the reaction [[beta-glycerophosphoric acid co-treated with Ascorbic Acid] results in increased expression of ALPL mRNA] (PMID 38914176)
- [Air Pollutants results in increased abundance of Particulate Matter] which results in increased expression of AMBRA1 mRNA (PMID 32579111)
- [Air Pollutants results in increased abundance of Particulate Matter] which results in increased expression of AMER3 mRNA (PMID 32579111)
- [Air Pollutants results in increased abundance of Particulate Matter] which results in increased expression of AMMECR1 mRNA (PMID 32579111)
- [Air Pollutants results in increased abundance of Particulate Matter] which results in increased expression of AMPD2 mRNA (PMID 32579111)
- [Air Pollutants results in increased abundance of Particulate Matter] which results in decreased expression of AMPD3 mRNA (PMID 32780721)
- [Vehicle Emissions results in increased abundance of Particulate Matter] which results in increased expression of AMPD3 mRNA (PMID 31568751)
- [Air Pollutants results in increased abundance of Particulate Matter] which results in increased expression of AMY1 mRNA (PMID 30682754)
- [Air Pollutants results in increased abundance of Particulate Matter] which results in increased expression of AMZ2 mRNA (PMID 29883952)
- [Particulate Matter results in increased abundance of Nitrates] which results in increased expression of ANAPC11 mRNA (PMID 35964746)
- [Particulate Matter results in increased abundance of Nitrates] which results in increased expression of ANAPC2 mRNA (PMID 35964746)
- [Particulate Matter results in increased abundance of Nitrates] which results in increased expression of ANAPC7 mRNA (PMID 35964746)
- [Particulate Matter results in increased abundance of Nitrates] which results in increased expression of ANGEL2 mRNA (PMID 35964746)
- [Particulate Matter results in increased abundance of Nitrates] which results in increased expression of ANGPT1 mRNA (PMID 35964746)
- [Air Pollutants results in increased abundance of Particulate Matter] which results in decreased expression of ANGPT2 mRNA (PMID 34416640)
- [Air Pollutants results in increased abundance of Particulate Matter] which results in increased expression of ANGPTL2 mRNA (PMID 29883952)
- [Air Pollutants results in increased abundance of Particulate Matter] which results in decreased expression of ANGPTL4 mRNA (PMID 29883952, 32780721)
- [ANGPTL4 gene mutant form affects the susceptibility to Particulate Matter] which results in decreased expression of ANGPTL4 mRNA (PMID 21222557, 21222557)
- [Vehicle Emissions results in increased abundance of Particulate Matter] which results in decreased expression of ANGPTL4 mRNA (PMID 30975218)
- [Air Pollutants results in increased abundance of Particulate Matter] which results in decreased expression of ANGPTL7 mRNA (PMID 32780721)
- [Soot results in increased abundance of Particulate Matter] which results in increased expression of ANK2 mRNA (PMID 37981204)
- [Particulate Matter results in increased abundance of Nitrates] which results in increased expression of ANKHD1 mRNA (PMID 35964746)
- [Air Pollutants results in increased abundance of Particulate Matter] which results in decreased expression of ANKLE1 mRNA (PMID 32579111)
- [Particulate Matter results in increased abundance of Nitrates] which results in increased expression of ANKMY2 mRNA (PMID 35964746)
- [Air Pollutants results in increased abundance of Particulate Matter] which results in increased expression of ANKRD13B mRNA (PMID 34356074)
- [Air Pollutants results in increased abundance of Particulate Matter] which results in increased expression of ANKRD16 mRNA (PMID 32579111)
- [Particulate Matter results in increased abundance of Nitrates] which results in increased expression of ANKRD28 mRNA (PMID 35964746)
- [Air Pollutants results in increased abundance of Particulate Matter] which results in increased expression of ANKRD34A mRNA (PMID 32579111)
- [Particulate Matter results in increased abundance of Nitrates] which results in increased expression of ANKRD40 mRNA (PMID 35964746)
- [Particulate Matter results in increased abundance of Nitrates] which results in increased expression of ANKRD46 mRNA (PMID 35964746)
- [Air Pollutants results in increased abundance of Particulate Matter] which results in increased expression of ANKS1 mRNA (PMID 32579111)
- [Air Pollutants results in increased abundance of Particulate Matter] which results in increased expression of ANKS6 mRNA (PMID 32579111)
- [Air Pollutants results in increased abundance of Particulate Matter] which results in decreased expression of ANLN mRNA (PMID 36008994)
- [Air Pollutants results in increased abundance of Particulate Matter] which results in increased expression of ANO1 mRNA (PMID 29883952)
- [Vehicle Emissions results in increased abundance of Particulate Matter] which results in increased expression of ANO2 mRNA (PMID 34429070)
- [Vehicle Emissions results in increased abundance of Particulate Matter] which results in increased expression of ANO5 mRNA (PMID 34609516)
- [Air Pollutants results in increased abundance of Particulate Matter] which results in increased expression of ANO8 mRNA (PMID 32579111)
- [Particulate Matter results in increased abundance of Nitrates] which results in increased expression of ANP32A mRNA (PMID 35964746)
- [Vehicle Emissions results in increased abundance of Particulate Matter] which results in decreased expression of ANP32A mRNA (PMID 31568751)
- [Particulate Matter results in increased abundance of Nitrates] which results in increased expression of ANP32B mRNA (PMID 35964746)
- [Air Pollutants results in increased abundance of Particulate Matter] which results in decreased expression of ANP32B-PS1 mRNA (PMID 29883952)
- [Particulate Matter results in increased abundance of Nitrates] which results in increased expression of ANTKMT mRNA (PMID 35964746)
- [Vehicle Emissions results in increased abundance of Particulate Matter] which results in decreased expression of ANXA1 mRNA (PMID 36246901)
- [ANXA2 gene mutant form affects the susceptibility to Particulate Matter] which results in decreased expression of ANXA2 mRNA (PMID 21222557, 21222557)
- [Air Pollutants results in increased abundance of Particulate Matter] which results in increased expression of ANXA3 mRNA (PMID 32579111)
- [Air Pollutants results in increased abundance of Particulate Matter] which results in increased expression of ANXA4 mRNA (PMID 32579111)
- [Particulate Matter results in increased abundance of Nitrates] which results in increased expression of ANXA5 mRNA (PMID 35964746)
- [Air Pollutants results in increased abundance of Particulate Matter] which results in decreased expression of ANXA7 mRNA (PMID 29883952)
- [Air Pollutants results in increased abundance of Particulate Matter] which results in decreased expression of ANXA8 mRNA (PMID 32579111)
- [Air Pollutants results in increased abundance of Particulate Matter] which results in increased expression of AOX4 mRNA (PMID 32846909)
- [Air Pollutants results in increased abundance of Particulate Matter] which results in increased expression of AP1B1 mRNA (PMID 32579111)
- [Particulate Matter results in increased abundance of Nitrates] which results in increased expression of AP1B1 mRNA (PMID 35964746)
- [Particulate Matter results in increased abundance of Nitrates] which results in increased expression of AP1M1 mRNA (PMID 35964746)
- [Air Pollutants results in increased abundance of Particulate Matter] which results in decreased expression of AP1M2 mRNA (PMID 29883952)
- [Particulate Matter results in increased abundance of Nitrates] which results in increased expression of AP1S3 mRNA (PMID 35964746)
- [Air Pollutants results in increased abundance of Particulate Matter] which results in increased expression of AP2A1 mRNA (PMID 32579111)
- [Air Pollutants results in increased abundance of Particulate Matter] which results in increased expression of AP2A2 mRNA (PMID 32579111)
- [Particulate Matter results in increased abundance of Nitrates] which results in increased expression of AP2B1 mRNA (PMID 35964746)
- [Air Pollutants results in increased abundance of Particulate Matter] which results in increased expression of AP3B2 mRNA (PMID 32579111)
- [Air Pollutants results in increased abundance of Particulate Matter] which results in increased expression of AP3D1 mRNA (PMID 32579111)
- [Particulate Matter results in increased abundance of Nitrates] which results in increased expression of AP3D1 mRNA (PMID 35964746)
- [Air Pollutants results in increased abundance of Particulate Matter] which results in increased expression of AP4M1 mRNA (PMID 29883952)
- [Particulate Matter results in increased abundance of Nitrates] which results in increased expression of AP4S1 mRNA (PMID 35964746)
- [Air Pollutants results in increased abundance of Particulate Matter] which results in decreased expression of APBA1 mRNA (PMID 29883952)
- [Vehicle Emissions results in increased abundance of Particulate Matter] which results in increased expression of APBA1 mRNA (PMID 36246901)
- [Air Pollutants results in increased abundance of Particulate Matter] which results in increased expression of APBA2 mRNA (PMID 32579111)
- [APBB2 gene mutant form affects the susceptibility to Particulate Matter] which results in decreased expression of APBB2 mRNA (PMID 21222557, 21222557)
- [Air Pollutants results in increased abundance of Particulate Matter] which results in increased expression of APC2 mRNA (PMID 32579111)
- [Particulate Matter results in increased abundance of Nitrates] which results in increased expression of APEH mRNA (PMID 35964746)
- [Air Pollutants results in increased abundance of Particulate Matter] which results in increased expression of APLP1 mRNA (PMID 32579111)
- [Air Pollutants results in increased abundance of Particulate Matter] which results in increased expression of APMAP mRNA (PMID 29883952)
- Particulate Matter promotes the reaction [Dietary Fats results in decreased expression of APOA1 protein] (PMID 29571893)
- [Vehicle Emissions results in increased abundance of Particulate Matter] which results in increased expression of APOA1 mRNA (PMID 34609516)
- [Air Pollutants results in increased abundance of Particulate Matter] which results in decreased expression of APOA4 mRNA (PMID 32780721)
- [Air Pollutants results in increased abundance of Particulate Matter] which results in decreased expression of APOA5 mRNA (PMID 36858098)
- Particulate Matter promotes the reaction [Dietary Fats results in increased expression of APOB protein] (PMID 29571893)
- [Vehicle Emissions results in increased abundance of Particulate Matter] which results in increased expression of APOB mRNA (PMID 34609516)
- [Particulate Matter results in increased abundance of Nitrates] which results in increased expression of APOBEC3 mRNA (PMID 35964746)
- [Air Pollutants results in increased abundance of Particulate Matter] which results in decreased expression of APOC2 mRNA (PMID 36008994)
- [Air Pollutants results in increased abundance of Particulate Matter] which results in increased expression of APOC4 mRNA (PMID 32846909)
- [Air Pollutants results in increased abundance of Particulate Matter] promotes the reaction [APOE protein affects the susceptibility to Dietary Fats] (PMID 34673409)
- [[Air Pollutants results in increased abundance of Particulate Matter] promotes the reaction [APOE protein affects the susceptibility to Dietary Fats]] which affects the abundance of Cholesterol (PMID 34673409)
- [[Air Pollutants results in increased abundance of Particulate Matter] promotes the reaction [APOE protein affects the susceptibility to Dietary Fats]] which affects the abundance of Cholesterol, HDL (PMID 34673409)
- [[Air Pollutants results in increased abundance of Particulate Matter] promotes the reaction [APOE protein affects the susceptibility to Dietary Fats]] which affects the abundance of Cholesterol, LDL (PMID 34673409)
- [[Air Pollutants results in increased abundance of Particulate Matter] promotes the reaction [APOE protein affects the susceptibility to Dietary Fats]] which affects the abundance of Lipids (PMID 34673409)
- [[Air Pollutants results in increased abundance of Particulate Matter] promotes the reaction [APOE protein affects the susceptibility to Dietary Fats]] which affects the abundance of Triglycerides (PMID 34673409)
- [[Air Pollutants results in increased abundance of Particulate Matter] promotes the reaction [APOE protein affects the susceptibility to Dietary Fats]] which affects the expression of CCL2 mRNA (PMID 34673409)
- [[Air Pollutants results in increased abundance of Particulate Matter] promotes the reaction [APOE protein affects the susceptibility to Dietary Fats]] which affects the expression of CCL2 protein (PMID 34673409)
- [[Air Pollutants results in increased abundance of Particulate Matter] promotes the reaction [APOE protein affects the susceptibility to Dietary Fats]] which affects the expression of IL6 mRNA (PMID 34673409)
- [[Air Pollutants results in increased abundance of Particulate Matter] promotes the reaction [APOE protein affects the susceptibility to Dietary Fats]] which affects the expression of IL6 protein (PMID 34673409)
- [[Air Pollutants results in increased abundance of Particulate Matter] promotes the reaction [APOE protein affects the susceptibility to Dietary Fats]] which affects the expression of LEP protein (PMID 34673409)
- [[Air Pollutants results in increased abundance of Particulate Matter] promotes the reaction [APOE protein affects the susceptibility to Dietary Fats]] which affects the expression of ROR2 mRNA (PMID 34673409)
- [[Air Pollutants results in increased abundance of Particulate Matter] promotes the reaction [APOE protein affects the susceptibility to Dietary Fats]] which affects the expression of ROR2 protein (PMID 34673409)
- [[Air Pollutants results in increased abundance of Particulate Matter] promotes the reaction [APOE protein affects the susceptibility to Dietary Fats]] which affects the expression of TNF mRNA (PMID 34673409)
- [[Air Pollutants results in increased abundance of Particulate Matter] promotes the reaction [APOE protein affects the susceptibility to Dietary Fats]] which affects the expression of TNF protein (PMID 34673409)
- [[Air Pollutants results in increased abundance of Particulate Matter] promotes the reaction [APOE protein affects the susceptibility to Dietary Fats]] which affects the expression of WNT5A mRNA (PMID 34673409)
- [[Air Pollutants results in increased abundance of Particulate Matter] promotes the reaction [APOE protein affects the susceptibility to Dietary Fats]] which affects the expression of WNT5A protein (PMID 34673409)
- [Air Pollutants results in increased abundance of Particulate Matter] which results in decreased expression of APOE mRNA (PMID 20932730)
- APOE gene mutant form affects the susceptibility to Particulate Matter (PMID 21222557, 22746401)
- [APOE gene mutant form affects the susceptibility to Particulate Matter] which results in increased expression of PTGIS mRNA (PMID 22746401)
- [APOE gene mutant form affects the susceptibility to Particulate Matter] which results in increased expression of PTGS2 mRNA (PMID 22746401)
- [APOE gene mutant form affects the susceptibility to Particulate Matter] which results in increased expression of PTGS2 protein (PMID 22746401)
- APOE protein affects the susceptibility to [Dietary Fats co-treated with Particulate Matter] (PMID 17655762)
- [APOE protein affects the susceptibility to [Dietary Fats co-treated with Particulate Matter]] which affects the expression of ATF4 mRNA (PMID 17655762)
- [APOE protein affects the susceptibility to [Dietary Fats co-treated with Particulate Matter]] which affects the expression of HMOX1 mRNA (PMID 17655762)
- [APOE protein affects the susceptibility to [Dietary Fats co-treated with Particulate Matter]] which affects the expression of XBP1 mRNA (PMID 17655762)
- [APOE protein affects the susceptibility to Dietary Fats] promotes the reaction [Particulate Matter results in increased expression of HMOX1 mRNA] (PMID 24330719)
- [APOE protein affects the susceptibility to Dietary Fats] promotes the reaction [Particulate Matter results in increased expression of NFE2L2 mRNA] (PMID 24330719)
- [APOE protein affects the susceptibility to Dietary Fats] promotes the reaction [Particulate Matter results in increased expression of NQO1 mRNA] (PMID 24330719)
- APOE protein affects the susceptibility to Particulate Matter (PMID 17602821)
- [APOE protein affects the susceptibility to Particulate Matter] which results in increased expression of NOS2 mRNA (PMID 17602821)
- N-butyloxycarbonyl-methionyl-aspartyl-glycyl-cysteinyl-glutamyl-leucine inhibits the reaction [[[Air Pollutants results in increased abundance of Particulate Matter] promotes the reaction [APOE protein affects the susceptibility to Dietary Fats]] which affects the abundance of Cholesterol] (PMID 34673409)
- N-butyloxycarbonyl-methionyl-aspartyl-glycyl-cysteinyl-glutamyl-leucine inhibits the reaction [[[Air Pollutants results in increased abundance of Particulate Matter] promotes the reaction [APOE protein affects the susceptibility to Dietary Fats]] which affects the abundance of Cholesterol, HDL] (PMID 34673409)
- N-butyloxycarbonyl-methionyl-aspartyl-glycyl-cysteinyl-glutamyl-leucine inhibits the reaction [[[Air Pollutants results in increased abundance of Particulate Matter] promotes the reaction [APOE protein affects the susceptibility to Dietary Fats]] which affects the abundance of Cholesterol, LDL] (PMID 34673409)
- N-butyloxycarbonyl-methionyl-aspartyl-glycyl-cysteinyl-glutamyl-leucine inhibits the reaction [[[Air Pollutants results in increased abundance of Particulate Matter] promotes the reaction [APOE protein affects the susceptibility to Dietary Fats]] which affects the abundance of Lipids] (PMID 34673409)
- N-butyloxycarbonyl-methionyl-aspartyl-glycyl-cysteinyl-glutamyl-leucine inhibits the reaction [[[Air Pollutants results in increased abundance of Particulate Matter] promotes the reaction [APOE protein affects the susceptibility to Dietary Fats]] which affects the abundance of Triglycerides] (PMID 34673409)
- N-butyloxycarbonyl-methionyl-aspartyl-glycyl-cysteinyl-glutamyl-leucine inhibits the reaction [[[Air Pollutants results in increased abundance of Particulate Matter] promotes the reaction [APOE protein affects the susceptibility to Dietary Fats]] which affects the expression of CCL2 mRNA] (PMID 34673409)
- N-butyloxycarbonyl-methionyl-aspartyl-glycyl-cysteinyl-glutamyl-leucine inhibits the reaction [[[Air Pollutants results in increased abundance of Particulate Matter] promotes the reaction [APOE protein affects the susceptibility to Dietary Fats]] which affects the expression of CCL2 protein] (PMID 34673409)
- N-butyloxycarbonyl-methionyl-aspartyl-glycyl-cysteinyl-glutamyl-leucine inhibits the reaction [[[Air Pollutants results in increased abundance of Particulate Matter] promotes the reaction [APOE protein affects the susceptibility to Dietary Fats]] which affects the expression of IL6 mRNA] (PMID 34673409)
- N-butyloxycarbonyl-methionyl-aspartyl-glycyl-cysteinyl-glutamyl-leucine inhibits the reaction [[[Air Pollutants results in increased abundance of Particulate Matter] promotes the reaction [APOE protein affects the susceptibility to Dietary Fats]] which affects the expression of IL6 protein] (PMID 34673409)
- N-butyloxycarbonyl-methionyl-aspartyl-glycyl-cysteinyl-glutamyl-leucine inhibits the reaction [[[Air Pollutants results in increased abundance of Particulate Matter] promotes the reaction [APOE protein affects the susceptibility to Dietary Fats]] which affects the expression of LEP protein] (PMID 34673409)
- N-butyloxycarbonyl-methionyl-aspartyl-glycyl-cysteinyl-glutamyl-leucine inhibits the reaction [[[Air Pollutants results in increased abundance of Particulate Matter] promotes the reaction [APOE protein affects the susceptibility to Dietary Fats]] which affects the expression of ROR2 mRNA] (PMID 34673409)
- N-butyloxycarbonyl-methionyl-aspartyl-glycyl-cysteinyl-glutamyl-leucine inhibits the reaction [[[Air Pollutants results in increased abundance of Particulate Matter] promotes the reaction [APOE protein affects the susceptibility to Dietary Fats]] which affects the expression of ROR2 protein] (PMID 34673409)
- N-butyloxycarbonyl-methionyl-aspartyl-glycyl-cysteinyl-glutamyl-leucine inhibits the reaction [[[Air Pollutants results in increased abundance of Particulate Matter] promotes the reaction [APOE protein affects the susceptibility to Dietary Fats]] which affects the expression of TNF mRNA] (PMID 34673409)
- N-butyloxycarbonyl-methionyl-aspartyl-glycyl-cysteinyl-glutamyl-leucine inhibits the reaction [[[Air Pollutants results in increased abundance of Particulate Matter] promotes the reaction [APOE protein affects the susceptibility to Dietary Fats]] which affects the expression of TNF protein] (PMID 34673409)
- N-butyloxycarbonyl-methionyl-aspartyl-glycyl-cysteinyl-glutamyl-leucine inhibits the reaction [[[Air Pollutants results in increased abundance of Particulate Matter] promotes the reaction [APOE protein affects the susceptibility to Dietary Fats]] which affects the expression of WNT5A mRNA] (PMID 34673409)
- N-butyloxycarbonyl-methionyl-aspartyl-glycyl-cysteinyl-glutamyl-leucine inhibits the reaction [[[Air Pollutants results in increased abundance of Particulate Matter] promotes the reaction [APOE protein affects the susceptibility to Dietary Fats]] which affects the expression of WNT5A protein] (PMID 34673409)
- [Particulate Matter co-treated with Antigens, Dermatophagoides] results in increased expression of APOE mRNA (PMID 34051097)
- Polyphenols inhibits the reaction [[Air Pollutants results in increased abundance of Particulate Matter] which results in decreased expression of APOE mRNA] (PMID 20932730)
- [Vehicle Emissions results in increased abundance of Particulate Matter] which results in decreased expression of APOE mRNA (PMID 36246901)
- [Vehicle Emissions results in increased abundance of Particulate Matter] which results in increased expression of APOE mRNA (PMID 34609516)
- [[Air Pollutants results in increased abundance of Particulate Matter] which co-treated with Ovalbumin] results in increased expression of APOL11B mRNA (PMID 36068749)
